An enzyme

## Reaction
* (-)-bornane-2,5-dione + O2 + FMNH2 = (-)-5-oxo-1,2-campholide + FMN + H2O

## Reactions in KEGG
* (-)-Bornane-2,5-dione + Reduced FMN + Oxygen <=> (-)-5-Oxo-1,2-campholide + FMN + H2O (R12149)

## Substrates
* (-)-bornane-2,5-dione; O2; FMNH2

## Products
* (-)-5-oxo-1,2-campholide; FMN; H2O

## Pathways
* Pinene, camphor and geraniol degradation (map00907)
* Microbial metabolism in diverse environments (map01120)

The enzyme described above: 3,6-diketocamphane 1,2-monooxygenase
EC 1.14.14.155
Class: Oxidoreductases > Acting on paired donors, with incorporation or reduction of molecular oxygen > With reduced flavin or flavoprotein as one donor, and incorporation of one atom of oxygen into the other donor
Systematic name: (-)-bornane-2,5-dione,FMNH2:oxygen oxidoreductase (1,2-lactonizing)
Also called: 3,6-diketocamphane lactonizing enzyme; 3,6-DKCMO

## Comment
* A Baeyer-Villiger monooxygenase isolated from camphor-grown strains of Pseudomonas putida and encoded on the cam plasmid. Involved in the degradation of (-)-camphor. Requires a dedicated NADH---FMN reductase [cf. EC 1.5.1.42, FMN reductase (NADH)] [1,2]. The product spontaneously converts to [(1R)-2,2,3-trimethyl-5-oxocyclopent-3-enyl]acetate.

## Orthologs
* 3,6-diketocamphane 1,6-monooxygenase (camE36, K23020)

## History
* EC 1.14.14.155 created 2018

## References
* Iwaki H et al. Camphor pathway redux: functional recombinant expression of 2,5- and 3,6-diketocamphane monooxygenases of Pseudomonas putida ATCC 17453 with their cognate flavin reductase catalyzing Baeyer-Villiger reactions. Appl Environ Microbiol 79:3282-93 (2013) PMID:23524667
* Isupov MN et al. The oxygenating constituent of 3,6-diketocamphane monooxygenase from the CAM plasmid of Pseudomonas putida: the first crystal structure of a type II Baeyer-Villiger monooxygenase. Acta Crystallogr D Biol Crystallogr 71:2344-53 (2015) PMID:26527149
